# Macoline
KEGG compound C09580

Properties:
* Formula: C37H41N2O6
* Exact mass: 609.2965
* Mol weight: 609.73

Classification:
* Phytochemical compounds > Alkaloids > Alkaloids derived from tyrosine > Isoquinoline alkaloids

Cross-references:
* CAS: 66216-59-9
* PubChem: 11771
* KNApSAcK: C00001884
* NIKKAJI: J2.770.102G
